Heptadecane (cpd01250) in ModelSEED biochemistry

formula C17H36, charge 0, mass 240.0; SMILES CCCCCCCCCCCCCCCCC; InChIKey NDJKXXJCMXVBJW-UHFFFAOYSA-N

Synonyms: CH3-[CH2]15-CH3; Heptadekan; n-heptadecane

KEGG C01816; MetaCyc HEPTADECANE-CPD; ChEBI 16148

Formed in:
- H+ + Octadecanal <=> CO + Heptadecane (rxn02647, EC 4.1.99.5)
- H2O + Octadecanal => Formate + H+ + Heptadecane (rxn23545, EC 4.1.99.-)
- H+ + Octadecanal + Reduced-ferredoxins <=> CO + Heptadecane + Oxidized-ferredoxins (rxn38242, EC 4.1.99.5)
- 2 NADPH + O2 + H+ + Octadecanal => H2O + 2 NADP + Formate + Heptadecane (rxn39416)
- O2 + Octadecanal + Reduced flavin <=> H2O + CO2 + H+ + Heptadecane + Flavin (rxn42515)
- H+ + ocdca + hn <=> CO2 + Heptadecane (rxn43333, EC 4.1.1.106)